# threo-3-Hydroxy-D-aspartate
KEGG compound C19813

Properties:
  Formula: C4H7NO5
  Exact mass: 149.0324
  Mol weight: 149.10

Reactions:
  threo-3-Hydroxy-D-aspartate <=> Oxaloacetate + Ammonia (R09683, EC 4.3.1.27)
  threo-3-Hydroxy-D-aspartate <=> Glycine + Glyoxylate (R09717, EC 4.1.3.41)

Cross-references:
  PubChem: 135626280
